# SO1758 regulon

Organism: Shewanella sp W3-18-1
Source: RegPrecise 3
Regulator type: Transcription factor
Regulation mode: repressor
Size: 1 genes in 1 operons
Method: comparative genomics reconstruction; positions are relative to the first gene's start codon

Regulated operons:
- SO1756. Site: ACTGACATCATGCTGTCAGT at -122 (score 7). Genes: SO1756 (Sputw3181_2647): Glyoxalase family protein.

Regulator family: [Other]
Regulator locus tag: Sputw3181_2645
Regulog: SO1758 - Shewanellaceae
